Ptbp2: innate immunity interactions
Curated in InnateDB. Organism: Mus musculus.

Aicda interacts with Ptbp2 (physical association). anti bait coimmunoprecipitation, B cell, spleen, PMID 21186367; pull down, epithelial cell, embryonic kidney cell line, PMID 21186367
Complex of 20 interactors (physical association). pull down, B cell, B-lymphoma cell line, PMID 21186367